# raffinose---raffinose alpha-galactosyltransferase
EC 2.4.1.166
Class: Transferases > Glycosyltransferases > Hexosyltransferases
Systematic name: raffinose:raffinose alpha-D-galactosyltransferase
Also called: raffinose (raffinose donor) galactosyltransferase; raffinose:raffinose alpha-galactosyltransferase; raffinose---raffinose alpha-galactotransferase

## Reaction
2 raffinose = 1F-alpha-D-galactosylraffinose + sucrose

## Reactions in KEGG
2 Raffinose <=> G01504 + Sucrose (R06139)
2 Raffinose <=> Isolychnose + Sucrose (R08616)
2 Raffinose <=> Lychnose + Sucrose (R00039)

## Substrates
raffinose

## Products
1F-alpha-D-galactosylraffinose; sucrose

## Comment
The 3F position of raffinose can also act as galactosyl acceptor; the enzyme is involved in the accumulation of the tetrasaccharides lychnose and isolychnose in the leaves of Cerastium arvense and other plants of the family Caryophyllaceae during late autumn.

## History
EC 2.4.1.166 created 1989

## References
Hopf H et al. Physiology and biosynthesis of lychnose in Cerastium arvense. Planta 162:283-8 (1984) PMID:24253101
